Curated chemical-gene interactions, Comparative Toxicogenomics Database
Organism: Mus musculus

The compound results in increased expression of mRNA:
- Cyp1a2, Cyp4a14, Il10, Il12b, Il1b, Nqo1, Tnf (PMID 37267213)
- Avpr1a, Oxtr (PMID 34687351)
- Cyp2b10, Cyp3a11 (PMID 17324954)

The compound results in decreased expression of protein:
- Gabra2, Gad1, Slc18a2 (PMID 23916505)
- Slc6a3 (PMID 23287494)

The compound results in decreased expression of mRNA:
- Avp, Oxt (PMID 34687351)
- Slc18a2 (PMID 23287494)

The compound results in increased expression of protein:
- Cd86, Il4 (PMID 22972382)
- Slc32a1 (PMID 23916505)

The compound results in increased activity of protein:
- Nr1i2 (PMID 17324954)

The compound results in decreased activity of protein:
- Nr1i3 (PMID 19746742)

Interactions in context:
- [the compound co-treated with 3-(indol-3-yl)propionic acid] results in increased expression of CYP1A2 mRNA (PMID 37267213)
- NR1I2 protein promotes the reaction [the compound results in increased expression of CYP2B10 mRNA] (PMID 17324954)
- NR1I2 protein promotes the reaction [the compound results in increased expression of CYP3A11 mRNA] (PMID 17324954)
- [the compound co-treated with 3-(indol-3-yl)propionic acid] results in increased expression of CYP3A11 mRNA (PMID 37267213)
- [the compound co-treated with 3-(indol-3-yl)propionic acid] results in increased expression of CYP4A14 mRNA (PMID 37267213)
- 3-(indol-3-yl)propionic acid inhibits the reaction [the compound results in increased expression of IL10 mRNA] (PMID 37267213)
- 3-(indol-3-yl)propionic acid inhibits the reaction [the compound results in increased expression of IL12B mRNA] (PMID 37267213)
- 3-(indol-3-yl)propionic acid inhibits the reaction [the compound results in increased expression of NQO1 mRNA] (PMID 37267213)
- SLC18A2 protein affects the susceptibility to the compound (PMID 23287494)

Effects on cell and tissue processes:
- the compound results in increased corticosterone secretion, in Plasma (PMID 8134923)
- the compound results in decreased dopamine biosynthetic process, in Corpus Striatum (PMID 23287494)
- [the compound results in decreased dopamine biosynthetic process] which affects the abundance of Dopamine, in Corpus Striatum (PMID 23287494)
- SLC18A2 protein affects the reaction [[the compound results in decreased dopamine biosynthetic process] which results in decreased abundance of Dopamine], in Corpus Striatum (PMID 23287494)
- the compound affects dopamine metabolic process, in Corpus Striatum (PMID 23287494)
- [the compound affects dopamine metabolic process] which results in decreased abundance of 3,4-Dihydroxyphenylacetic Acid, in Corpus Striatum (PMID 23287494)
- the compound affects host-mediated regulation of intestinal microbiota composition, in Intestines (PMID 37267213)
- the compound affects immune response (PMID 8134923)
- the compound results in increased import into cell, in Fetus, Brain (PMID 34687351)
- the compound promotes the reaction [SLC18A2 protein affects locomotion involved in locomotory behavior] (PMID 23287494)
- the compound results in decreased locomotion involved in locomotory behavior (PMID 23287494)
- [the compound results in decreased response to other organism] which results in decreased long-term memory (PMID 34687351)
- the compound results in increased neuron death, in Mesencephalon, Neurons, Cells, Cultured (PMID 23287494)
- SLC18A2 protein affects the reaction [the compound results in increased neuron death], in Mesencephalon, Neurons, Cells, Cultured (PMID 23287494)
- the compound results in decreased olfactory learning (PMID 34687351)
- 3-(indol-3-yl)propionic acid inhibits the reaction [the compound results in increased positive regulation of apoptotic process], in Liver (PMID 37267213)
- the compound results in increased positive regulation of apoptotic process, in Liver (PMID 37267213)
- the compound results in increased production of molecular mediator involved in inflammatory response, in Intestines, Liver (PMID 37267213)
- the compound results in decreased response to other organism (PMID 34687351)
- [the compound results in decreased response to other organism] which results in decreased short-term memory (PMID 34687351)
- the compound results in increased response to xenobiotic stimulus, in Fetus, Brain (PMID 34687351)
- the compound results in decreased thyroid hormone generation, in Serum (PMID 8134923)

Compound: pentabromodiphenyl ether (MeSH C086401)
